MTND1P11 (Homo sapiens): relations recorded in Comparative Toxicogenomics Database

MTND1P11 is affected by S-(1,2-dichlorovinyl)-L-cysteine [PMID 35811015].